Physiology of the VHL-HIF pathway along with proposed etiopathogenesis that leads to metastatic ccRCC
Epigenome Aberrations: Emerging Driving Factors of the Clear Cell Renal Cell Carcinoma. Ali Mehdi, et al. Int J Mol Sci. 2017 Aug;18(8):1774. PMC5578163, F1

Physiology of the VHL-HIF pathway along with proposed etiopathogenesis that leads to metastatic ccRCC. In normoxia, HIFα hydroxylation is carried out by PHDs that requires iron, ascorbate and 2-oxoglutarate. PHD proteins use oxygen to add hydroxyl group on one of two conserved proline residues in the Oxygen Degradation Domain of the α-subunit of the HIFα molecule in order to mark it for recognition by pVHL. pVHL then recognizes hydroxylated HIFα, ubiquitinylates it and targets it for proteasomal degradation. However, in hypoxia, hydroxylation step by PHDs does not happen, resulting in HIFα stabilization. HIFα accumulates in the cytoplasm, forms complex with constitutionally expressed HIFβ, and eventually translocates into the nucleus where is binds to HREs, thereby activating hundreds of genes related to adaptation to a low oxygen environment. (I) Loss of VHL activity; (II) Constitutively active HIF pathway: When the VHL is mutated, pVHL is non-functional, resulting in stabilization of HIFα, and downstream overexpression of numerous genes involved in angiogenesis (e.g., VEGFA), proliferation (e.g., EGFR), cell migration and invasion (e.g., CXCR4), metabolic shift towards glycolysis (e.g., GLUT1), survival (e.g., survivin), erythropoiesis (e.g., EPO), which ultimately contribute to ccRCC tumorigenesis; (III) Interaction of the HIF pathway with other pathways: While HIF pathway interacts with and enhances the activity of other oncogenic pathways, it may also contribute to the genome-wide epigenetic alterations; (IV) Genome-wide epigenetic alterations: The epigenome patterns, established also due to mutations of multiple TSGs involved in epigenetic modifications, alter various oncogenic, apoptotic, cell cycle regulatory and mismatch repair pathways; and (V) Immune evasion: Lastly, immune evasion occurs in ccRCC which is suggested to be partially enhanced by genome-wide epigenetic alterations. All these interactions and mechanisms interplay throughout the pathogenesis and carcinogenesis of the metastatic ccRCC []. Abbreviations: VHL, von Hippel Lindau; HIF, hypoxia inducible factor; PHD, prolyl hydroxylase; Ub, ubiquitin; HRE, hypoxia response elements; PI3K, phosphoinositide 3-kinase; mTOR, mammalian target of rapamycin; NF-κB, nuclear factor kappa B; MITF, microphthalmia-associated transcription factor; CXCR4, CXC chemokine receptor 4; CCR7, C-C chemokine receptor type 7; SHH, sonic hedgehog; TSGs, tumor suppressor genes, EMT, epithelial to mesenchymal transition; TGF-β, transforming growth factor beta; and ccRCC, clear cell renal cell carcinoma.

Possible Homo sapiens genes, matched automatically to the figure's text: VHL, EGFR, CXCR4, EPO, BMI1, TWIST1, MTOR, CCR7, SHH, MITF, CDH1
